Type: protein
Organism: Homo sapiens

Targets:
1. [this protein] up-regulates the activity of JNK (protein family) by phosphorylation. PMID 11062067
2. [this protein] up-regulates MAPK10 by phosphorylation at Thr221. PMID 11062067, PMID 15911620, PMID 9890973
3. [this protein] up-regulates the activity of MAPK10 by phosphorylation at Thr221. PMID 10715136
4. [this protein] up-regulates the activity of MAPK13 by phosphorylation at Thr180, Tyr182. PMID 10066767
5. [this protein] up-regulates MAPK8 by phosphorylation at Tyr185, Thr183. PMID 9312068, PMID 11062067
6. [this protein] up-regulates MAPK9 by phosphorylation at Tyr185, Thr183. PMID 11062067, PMID 9890973
7. [this protein] up-regulates the activity of MAPK9 by phosphorylation at Thr404, Thr183, Ser407. PMID 11062067
8. [this protein] down-regulates the activity of FADD by phosphorylation at Ser194. PMID 15001534
9. [this protein] down-regulates the activity of IRS1 by phosphorylation at Ser312. PMID 17360977

Regulator: MAP2K7
Identifier: O14733
Protein name: Dual specificity mitogen-activated protein kinase kinase 7